Eosinophils modulate the functions of a multitude of cells of the innate and adaptive immune system
Interleukin-5 pathway inhibition in the treatment of eosinophilic respiratory disorders: evidence and unmet needs. Gilda Varricchi, et al. Curr Opin Allergy Clin Immunol. 2016 Apr;16(2):186-200. PMC4768650, F3

Eosinophils modulate the functions of a multitude of cells of the innate and adaptive immune system. Although not professional antigen-presenting cells (APC), eosinophils can express MHC class II and costimulatory molecules (CD80 or CD86), process antigens and stimulate T cells to proliferate and produce cytokines in an antigen-specific manner. Acting with dendritic cells (DCs), eosinophils regulate the recruitment of T helper 2 (Th2) cells in response to allergen sensitization by producing CCL17 and CCL22. Eosinophil can also favor T follicular helper (Tfh) cell differentiation through the production of interleukin-6 []. Eosinophils also prime B cells and sustain long-lived plasma cells in bone marrow via the production of APRIL and interleukin-6. Eosinophils stimulated by CpG DNA and by EDN promotes the maturation and activation of DCs. MBP activates neutrophils causing the release of superoxide and interleukin-8 and increases their expression of the cell-surface integrin complement receptor 3 (CR3). Eosinophils also maintain alternatively activated macrophages (M2 macrophages) by producing interleukin-4 and interleukin-13. MBP, ECP, and EPX activate basophils and mast cells, resulting in the release of histamine. Eosinophil granule proteins also activate platelets. Eosinophil-derived NGF primes human basophils and modulates several functions of mast cells.

Candidate Homo sapiens genes, from OCR of the figure and alias matching: CCL17, ELL, MBP, NGF, EPX
Candidate Mus musculus genes, from OCR of the figure and alias matching: Ccl17, Ell, El1, Mbp, Ngf, Epx
